GUCY1B2 (Homo sapiens): relations recorded in PathBank
The pairs below are inferred automatically from reactions and complexes. Any citations are for those, not for the pair itself.

GUCY1B2 catalyses a step that follows the step catalysed by NME6 [PMID 1352257, 7601467, 7761400, 7777544, 7954658, 8838319 and 8 more]; PCK1.